CBFA2T3
Organism: Homo sapiens
Identifier: O75081
Protein name: Transcriptional corepressor CBFA2T3

Regulation collected from pathway and interaction resources:
1. ERBB4 (Receptor tyrosine-protein kinase erbB-4) inhibits CBFA2T3 [SPIKE; PMID 16815842]
2. MYC (Myc proto-oncogene protein) inhibits CBFA2T3 [SPIKE; PMID 17093053]
3. Signalling regulators without a cited paper, each activates CBFA2T3: PRKACA [PhosphoNetworks, Wang]; RET [Wang]
4. EGR1 (Early growth response protein 1) regulates transcription of CBFA2T3 [PAZAR, ReMap, DoRothEA confidence B; PMID 20690147]
5. GATA1 (Erythroid transcription factor) induces transcription of CBFA2T3 [ExTRI, NTNU.Curated; PMID 22443175]
6. STAT6 (Signal transducer and activator of transcription 6) regulates transcription of CBFA2T3 [PAZAR; PMID 21828071]
7. ZNF263 (Zinc finger protein 263) regulates transcription of CBFA2T3 [PAZAR, ReMap, DoRothEA confidence B; PMID 19887448]
8. Binding partners, no direction known: CBFA2T2 [HINT, HPRD, HuRI, SPIKE; PMID 27281218, 33961781, 12242670, 16713569]; RUNX1T1 [HPRD, SPIKE; PMID 14703694, 16713569]; ZBTB47 [HINT, SPIKE; PMID 20116376]

Intercellular roles and location: intracellular